# 2-Methylbenzaldehyde + NADP+ + H2O <=> o-Toluate + NADPH + H+
KEGG reaction R05663

Equation
2-Methylbenzaldehyde + NADP+ + H2O <=> o-Toluate + NADPH + H+

Compounds
* H2O (C00001, H2O)
* NADPH (C00005, C21H30N7O17P3)
* NADP+ (C00006, C21H29N7O17P3)
* H+ (C00080, H)
* 2-Methylbenzaldehyde (C07214, C8H8O)
* o-Toluate (C07215, C8H8O2)

Substrate-product pairs
* NADPH / NADP+ (RC00001)
* 2-Methylbenzaldehyde / o-Toluate (RC00075)

Pathways
* Xylene degradation (map00622)
* Metabolic pathways (map01100)
* Microbial metabolism in diverse environments (map01120)
* Degradation of aromatic compounds (map01220)

Modules
* Xylene degradation, xylene => methylbenzoate (M00537)

Enzymes
* benzaldehyde dehydrogenase (NAD+) (EC 1.2.1.28)
* benzaldehyde dehydrogenase (NADP+) (EC 1.2.1.7)

Orthologs
* benzaldehyde dehydrogenase (NAD) (xylC, K00141)
